SMC2: pathway-derived functional interactions
Reactome functional interaction network. Organism: Homo sapiens.

- SMC2 acts on [activation, same complex, shared input] H4C1.
- SMC2 is acted on by [activation] AURKB.
- SMC2 is acted on by [catalysis] CCNB1, CCNB2, CDK1, CSNK2A1, CSNK2A2, CSNK2B.
- SMC2 is functionally linked, without direction, to [same complex, same reaction, shared input] RB1.
- SMC2 is functionally linked, without direction, to [same complex, shared input] MCPH1, NCAPD3, NCAPG2, NCAPH2, PLK1, SET, SMC4.
- SMC2 is functionally linked, without direction, to [same complex] NCAPD2, NCAPG, NCAPH.